Characterised fungal biosynthetic genes: berkeleylactones (FunBGCs)

Organism: Penicillium turbatum NRRL 5630

Genes, in cluster order
- beklB (WBY61501.1): thioesterase BeklB

References: PMID 36524608